Regulated operon: yfkN
Organism: Bacillus subtilis 168
Source: DBTBS 4.1

Genes
Genes Synonyms Direction Genome position Function COG ID
yfkN
- 855114..859502 COG0737F

Operon evidence: Northern blotting (4.45 kb transcript)
Reference: Allenby NE, et al. (2005), Genbank D83967

Promoters

Binding factor Regulation Location Absolute position Binding seq.(cis-element) Experimental evidence
PhoP Positive ND 859541..859567 AATAGTTACAAAATATTCTTACAATAG Allenby NE, et al. (2005): DB RG AR NB

Terminator

Terminator sequence Absolute position Position from stop codon Free energy [kcal/mol] Downstream of
CGAATCAGGCATAAAAAAGAGCTGCTCGCTATGCGAGCAGCTTTCTTCTTTTAAAC
                    >>>>>>>>>   <<<<<<<<<
855087..855107
7..27
-18.7
yfkN
